decreased DNA methylation of tyrosine hydroxylase
Key event 1452, AOP-Wiki

Level of organisation: Cellular
Upstream events: decreased reward
Downstream events: obesity; decreased dopamine

Part of:
- Epigenetic modification of PPARG leading to adipogenesis (AOP 72, as key event)